Reactions of EC class 1.7.6 outside named pathways (BKMS-react)

1. 3 nitrite + 2 H+ = 2 nitric oxide + nitrate + H2O
   enzyme: nitrite dismutase (EC 1.7.6.1)
   note: natural substrates
   ids: MetaCyc RXN-12316; BRENDA BR49754